H+-transporting ATPase, Golgi
Organism: Saccharomyces cerevisiae S288C
Source: CYC2008 curated catalogue

Subunits:
1. CUP5
2. PPA1
3. STV1
4. TFP1
5. TFP3
6. VMA10
7. VMA13
8. VMA2
9. VMA4
10. VMA5
11. VMA6
12. VMA7
13. VMA8

Method: Co-localization, Biochemical Activity
References: PMID 11592965